Regulon: His_leader regulon
Species: Shewanella sediminis HAW-EB3
Database: RegPrecise 3
Biological process: Histidine biosynthesis
Regulator family: RF00514
Regulog: His_leader - Shewanellaceae
Regulator type: RNA regulatory element
Size: 8 genes in 1 operons
Method: comparative genomics reconstruction; positions are relative to the first gene's start codon

Regulated operons:
Operon hisG-hisD-hisC-hisB-hisH-hisA-hisF-hisI
  Element: CATCATCATCACCAT... at -170 (score 49)
  hisG (Ssed_2541): ATP phosphoribosyltransferase (EC 2.4.2.17)
  hisD (Ssed_2542): Histidinol dehydrogenase (EC 1.1.1.23)
  hisC (Ssed_2543): Histidinol-phosphate aminotransferase (EC 2.6.1.9)
  hisB (Ssed_2544): Histidinol-phosphatase (EC 3.1.3.15) / Imidazoleglycerol-phosphate dehydratase (EC 4.2.1.19)
  hisH (Ssed_2545): Imidazole glycerol phosphate synthase amidotransferase subunit (EC 2.4.2.-)
  hisA (Ssed_2546): Phosphoribosylformimino-5-aminoimidazole carboxamide ribotide isomerase (EC 5.3.1.16)
  hisF (Ssed_2547): Imidazole glycerol phosphate synthase cyclase subunit (EC 4.1.3.-)
  hisI (Ssed_2548): Phosphoribosyl-AMP cyclohydrolase (EC 3.5.4.19) / Phosphoribosyl-ATP pyrophosphatase (EC 3.6.1.31)
